BioModels BIOMD0000000776: Monro2008 - chemotherapy resistance

Organism: Homo sapiens
Publication: PMID 19135065
Annotated as: NCIT:C15632

The paper describes a model of resistance of cancer to chemotherapy. Created by COPASI 4.25 (Build 207)
This model is described in the article: Modelling chemotherapy resistance in palliation and failed cure Helen C. Monro, Eamonn A. Gaffney J Theor Biol. 2009, 257 (2), pp.292
Abstract:
The goal of palliative cancer chemotherapy treatment is to prolong survival and improve quality of life when tumour eradication is not feasible. Chemotherapy protocol design is considered in this context using a simple, robust, model of advanced tumour growth with Gompertzian dynamics, taking into account the effects of drug resistance. It is predicted that reduced chemotherapy protocols can readily lead to improved survival times due to the effects of competition between resistant and sensitive tumour cells. Very early palliation is also predicted to quickly yield near total tumour resistance and thus decrease survival duration. Finally, our simulations indicate that failed curative attempts using dose densification, a common protocol escalation strategy, can reduce survival times.

Compartments: tme (size 1) NCIT:C94498

Species
- S: initial 1e+10; CL:0001064. sensitive cell
- R: initial 200000; CL:0001064. resistant cell

Reactions
1. sensitive cell growth: (nothing) => S
   rate = tme * growth(b, N, Ninf, S)
   GO:0000828
2. sensitive cell death: S => (nothing)
   rate = tme * sd(b, N, Ninf, C0, S)
   GO:0008219
3. resistance: S <=> R
   rate = tme * resistance_0(t1, S, t2, R, b, N, Ninf)
4. resistant cell growth: (nothing) => R
   rate = tme * growth(b, N, Ninf, R)
   GO:0000828

Rules and equations
- N = R + S

Functions
- resistance_0(t1, S, t2, R, b, N, Ninf) = (-b) * ln(N / Ninf) * (t1 * S - t2 * R)
- sd(b, N, Ninf, C0, S) = (-b) * ln(N / Ninf) * C0 * S
- growth(b, N, Ninf, pro) = (-b) * ln(N / Ninf) * pro

Parameters
b = 0.005928 1/d; C0 = 2 1; t1 = 1e-06 1; t2 = 1e-06 1; Ninf = 2e+12 1; Ncrit = 5e+11 1